Reaction: Geranylgeranyl diphosphate + Indoleglycerol phosphate <=> 3-Geranylgeranylindole + D-Glyceraldehyde 3-phosphate + Diphosphate
KEGG reaction R10349

[Equation]
Geranylgeranyl diphosphate + Indoleglycerol phosphate <=> 3-Geranylgeranylindole + D-Glyceraldehyde 3-phosphate + Diphosphate

[Compounds]
Diphosphate (C00013, H4P2O7)
D-Glyceraldehyde 3-phosphate (C00118, C3H7O6P)
Geranylgeranyl diphosphate (C00353, C20H36O7P2)
Indoleglycerol phosphate (C03506, C11H14NO6P)
3-Geranylgeranylindole (C20525, C28H39N)

[Substrate-product pairs]
D-Glyceraldehyde 3-phosphate / Indoleglycerol phosphate (RC00700)

[Pathways]
Indole diterpene alkaloid biosynthesis (map00403)
Metabolic pathways (map01100)
Biosynthesis of secondary metabolites (map01110)

[Modules]
Paspaline biosynthesis, geranylgeranyl-PP + indoleglycerol phosphate => paspaline (M00661)

[Orthologs]
geranylgeranyldiphosphate transferase (PAXC, ATMC, K18385)
